Mir590 PMID:26397958
GO-CAM causal activity model. Organism: Mus musculus.

Steps, upstream to downstream:
1. activity of Mir590 [PMID 26397958]
   is causally upstream of or within, negative effect (-) step 2 (gene expression) [PMID 26397958]
2. gene expression
   input: Cd68 [PMID 26397958]; Lpl [PMID 26397958]; Cd36 [PMID 26397958]; Sra1 [PMID 26397958]; Tnf [PMID 26397958]; Ccl2 [PMID 26397958]; Il1b [PMID 26397958]; Il6 [PMID 26397958]
3. activity of Apoe [PMID 26397958]
   is causally upstream of or within, negative effect (-) step 4 (gene expression) [PMID 26397958]
4. gene expression
   input: Tnf [PMID 26397958]; Lpl [PMID 26397958]; Ccl2 [PMID 26397958]; Il6 [PMID 26397958]; Sra1 [PMID 26397958]; Cd36 [PMID 26397958]; Il1b [PMID 26397958]; Cd68 [PMID 26397958]

Gene products: Apoe, Ccl2, Cd36, Cd68, Il1b, Il6, Lpl, Mir590, Sra1, Tnf